Organism: Bacillus subtilis 168
Source: SubtiWiki

Genes in order:
1. yxeK (BSU_39520)
2. snaB (BSU_39510): S-(2-succino)-L-cysteine N-acetyltransferase
3. yxeM (BSU_39500): putative S-(2-succino)cysteine ABC transporter (binding protein)
4. yxeN (BSU_39490): putative S-(2-succino)cysteine ABC transporter (permease)
5. yxeO (BSU_39480): putative S-(2-succino)cysteine ABC transporter (ATP-binding protein)
6. sndB (BSU_39470): N-acetylcysteine deacetylase
7. yxeQ (BSU_39460): cis-aconitate decarboxylase

Repressed by: cymR
Sigma factor: sigA

Operon: yxeK to yxeQ operon
